# pyp2

Organism: Schizosaccharomyces pombe
Source: Gene Ontology annotations (PomBase)

Targets (1):
- sty1 (SPAC24B11.06c), mitogen-activated protein kinase Sty1: target of MAP kinase tyrosine phosphatase activity, direct assay, during or as part of negative regulation of stress-activated protein kinase signaling cascade, PMID 7657164; target of MAP kinase tyrosine phosphatase activity, mutant phenotype, PMID 8649397

Regulator gene: SPAC19D5.01, protein tyrosine phosphatase Pyp2
